# Nrxn2
Organism: Mus musculus
Protein name: Neurexin-2

Receptors in cell-cell communication lists:
Nlgn2 (Neuroligin-2): listed by Baccin 2020, CellChatDB v2, ConnectomeDB2025, LIANA mouse consensus, NeuronChatDB, OmniPath ligrecextra; NRXN signalling; cell-cell contact; KEGG: mmu04514; Synaptic-adhesion-molecule; membrane ligand; curators' verdict: not expressed; PMID 21424692, 22626544, 22626545
Nlgn1 (Neuroligin-1): listed by Baccin 2020, CellChatDB v2, LIANA mouse consensus, NeuronChatDB, OmniPath ligrecextra; NRXN signalling; cell-cell contact; KEGG: mmu04514; Synaptic-adhesion-molecule; membrane ligand; curators' verdict: not expressed
Nlgn3 (Neuroligin-3): listed by Baccin 2020, CellChatDB v2, LIANA mouse consensus, NeuronChatDB; NRXN signalling; cell-cell contact; KEGG: mmu04514; Synaptic-adhesion-molecule; membrane ligand; curators' verdict: not expressed
Adgrl1 (Adhesion G protein-coupled receptor L1): listed by CellChatDB v2, OmniPath ligrecextra; ADGRL signalling; cell-cell contact; PMID 25728924, 34022279, 27091502, 35907405, 28968187, 22262843
Clstn3 (Calsyntenin-3): listed by CellChatDB v2, ConnectomeDB2025; NRXN signalling; cell-cell contact; PMID 32434929
Dag1 (Dystroglycan 1): listed by CellChatDB v2, ConnectomeDB2025; NRXN signalling; cell-cell contact; inferred from the human pair; PMID 21628410, 11470830
Lrrtm2 (Leucine-rich repeat transmembrane neuronal protein 2): listed by CellChatDB v2, ConnectomeDB2025; NRXN signalling; cell-cell contact; PMID 20519524, 20064387, 20064388
A2AGI2: listed by OmniPath ligrecextra; PMID 8576240
Clstn1 (Calsyntenin-1): listed by CellChatDB v2; NRXN signalling; cell-cell contact; PMID 32434929
Clstn2 (Calsyntenin-2): listed by CellChatDB v2; NRXN signalling; cell-cell contact; PMID 32434929
Lrrtm1 (Leucine-rich repeat transmembrane neuronal protein 1): listed by CellChatDB v2; NRXN signalling; cell-cell contact; PMID 20519524, 20064387, 20064388
Lrrtm3 (Leucine-rich repeat transmembrane neuronal protein 3): listed by CellChatDB v2; NRXN signalling; cell-cell contact; PMID 20519524, 20064387, 20064388
Lrrtm4 (Leucine-rich repeat transmembrane neuronal protein 4): listed by CellChatDB v2; NRXN signalling; cell-cell contact; PMID 20519524, 20064387, 20064388